MNXR123305: yhhF (gene name)

Reaction: S-adenosyl-L-homocysteine (MNXM1102167) + an N2-methylguanine966 in 16S rRNA (MNXM14040) + H(+) (MNXM1) = S-adenosyl-L-methionine (MNXM1363767) + a guanine966 in 16S rRNA (MNXM14036)
Mass and charge balanced.
Compounds:
- S-adenosyl-L-homocysteine (MNXM1102167; chebi:57856), C14H20N6O5S, charge 0, SMILES NC1=NC=NC2=C1N=CN2[C@@H]1O[C@H](CSCC[C@H]([NH3+])C(=O)[O-])[C@@H](O)[C@H]1O
- an N2-methylguanine966 in 16S rRNA (MNXM14040; metacycM:16S-rRNA-N2-methylguanine966), C11H13N5O11P2*2, charge -2, SMILES [*]OP(=O)([O-])OC[C@H]1O[C@@H](N2C=NC3=C2N=C(NC)NC3=O)[C@H](O)[C@@H]1OP(=O)([O-])O[*]
- H(+) (MNXM1; mnx:PROTON), H, charge 1, SMILES [H+]
- S-adenosyl-L-methionine (MNXM1363767; chebi:59789), C15H23N6O5S, charge 1, SMILES C[S+](CC[C@H]([NH3+])C(=O)[O-])C[C@H]1O[C@@H](N2C=NC3=C2N=CN=C3N)[C@H](O)[C@@H]1O
- a guanine966 in 16S rRNA (MNXM14036; metacycM:16S-rRNA-guanine-966), C10H11N5O11P2*2, charge -2, SMILES [*]OP(=O)([O-])OC[C@H]1O[C@@H](N2C=NC3=C2N=C(N)NC3=O)[C@H](O)[C@@H]1OP(=O)([O-])O[*]
EC numbers: 2.1.1.171 (16S rRNA (guanine(966)-N(2))-methyltransferase)

The same reaction in each source database:
- MetaCyc RXN0-6515: S-adenosyl-L-methionine + a guanine966 in 16S rRNA => S-adenosyl-L-homocysteine + an N2-methylguanine966 in 16S rRNA + H+
- ModelSEED rxn26415 (yhhF (gene name); 16S rRNA (guanine966-N2)-methyltransferase; RXN0-6515.c; S-adenosyl-L-methionine:16S rRNA (guanine966-N2)-methyltransferase; m2G966 methyltransferase; rsmD (gene name)): S-Adenosyl-L-methionine + 16S-rRNA-guanine-966 = S-Adenosyl-homocysteine + H+ + 16S-rRNA-N2-methylguanine966
